EC 2.3.2.12: peptidyltransferase (BRENDA) (part 3 of 3)
Reaction: Peptidyl-tRNA1 + aminoacyl-tRNA2 = tRNA1 + peptidyl(aminoacyl-tRNA2)

Protein in Saccharomyces cerevisiae: wild type strain 2D-J809, strain 2A-J809 lacking the two genes encoding L24, strain L1726 lacking the single gene encoding L39, strain L1725 lacking the genes for both proteins L24 and L39 [Dresios 2001]; wild type strain YKS99-2A, strain YKS99-2C missing the protein L41, the two genes RPL41A and RPL41B [Dresios 2003]; studied in [Rakauskaite 2008, Rakauskaite 2011]
Substrates and products in Saccharomyces cerevisiae: AcPhe-tRNA + puromycin -> tRNA + AcPhe-puromycin [Dresios 2001, Dresios 2003, Rakauskaite 2011]
Metals and ions in Saccharomyces cerevisiae: Mg2+ [Dresios 2001]
Inhibitors (-) in Saccharomyces cerevisiae: valnemulin [Rakauskaite 2011]
kcat in Saccharomyces cerevisiae: 0.0115 s-1 for AcPhe-tRNA (strain 2A-J809 lacking the two genes encoding L24) [Dresios 2001]; 0.0178 s-1 for AcPhe-tRNA (triple mutant strain L1725 lacking the proteins L24 and L39) [Dresios 2001]; 0.0363 s-1 for AcPhe-tRNA (wild type strain 2D-J809) [Dresios 2001]; 0.0508 s-1 for AcPhe-tRNA (strain L1729 lacking the single gene encoding L39) [Dresios 2001]; 0.0102 s-1 for AcPhe-tRNA (strain YKS99-2C missing the protein L41, the two genes RPL41A and RPL41B) [Dresios 2003]; 0.03 s-1 for AcPhe-tRNA (wild type strain YKS99-2A) [Dresios 2003]
Localisation in Saccharomyces cerevisiae: ribosome [Rakauskaite 2008, Rakauskaite 2011]
Variants in Saccharomyces cerevisiae: three bases in the catalytic core of the peptidyltransferase center - A2819-20 (A2450 and A2451) and U2875 (U2506) - are hyperprotected from 1M7 reagent but not dimethylsulfate modification in U2861A ribosomes [Rakauskaite 2011]
Temperature optimum in Saccharomyces cerevisiae: 30 °C (enzyme assay, disk reaction and reaction in solution) [Dresios 2001]
Storage in Saccharomyces cerevisiae: -70°C, both ribosomes and factors washable from ribosomes [Dresios 2001]
Cloning in Saccharomyces cerevisiae: expressed in Escherichia coli DH5alpha cells [Rakauskaite 2011]
Names used in Saccharomyces cerevisiae: PTC (peptidyltransferase center) [Rakauskaite 2011]

Protein in Deinococcus radiodurans: studied in [Polacek 2005, Wilson 2008]
Reaction and mechanism in Deinococcus radiodurans: peptidyl-tRNA1 + aminoacyl-tRNA2 = tRNA1 + peptidyl(aminoacyl-tRNA2) (The peptidyl transferase reaction involves aminolysis by the alpha-amino group of the A-site aminoacyl-tRNA of the ester bond that links the nascent peptide to the 3'-hydroxyl of the 3'-terminal ribose of the P-site tRNA. The termination reaction involves the transfer of the peptidyl moiety of P-site located peptidyl-tRNA to a water molecule, in the course of the reaction the nucleophilic attack of an activated water molecule in the peptidyl transferase center acceptor site onto the carbonyl carbon of the peptidyl-tRNA ester leads to formation of a tetrahedral intermediate, a proton from the water is subsequently transferred to the 2'(3')-hydroxyl of the 3'-terminal adenosine of peptidyl-tRNA, breaking the ester bond between the peptide and tRNA) [Polacek 2005]
Substrates and products in Deinococcus radiodurans: AcPhe-tRNA + puromycin -> tRNA + AcPhe-puromycin [Polacek 2005]; peptidyl-tRNA1 + alpha-aminoacyl-tRNA2 -> tRNA1 + peptidyl-amino-tRNA2 [Polacek 2005]
Inhibitors (-) in Deinococcus radiodurans: carbomycin [Polacek 2005]; chloramphenicol [Polacek 2005]; clindamycin [Polacek 2005]; sparsomycin [Polacek 2005]; streptogramin A [Polacek 2005]; tiamulin [Polacek 2005]; linezolid (binds in the A site pocket at the peptidyltransferase center of the ribosome overlapping the aminoacyl moiety of an A-site bound tRNA as well as many clinically important antibiotics. Binding of linezolid stabilizes a distinct conformation of the universally conserved 23S rRNA nucleotide U2585 that would be nonproductive for peptide bond formation. In a model oxazolidinones impart their inhibitory effect by perturbing the correct positioning of tRNAs on the ribosome) [Wilson 2008]
Crystal structure in Deinococcus radiodurans: structure of the inhibitor linezolid bound to the 50S ribosomal subunit. Linezolid binds in the A site pocket at the peptidyltransferase center of the ribosome overlapping the aminoacyl moiety of an A-site bound tRNA as well as many clinically important antibiotics. Binding of linezolid stabilizes a distinct conformation of the universally conserved 23S rRNA nucleotide U2585 that would be nonproductive for peptide bond formation. In a model oxazolidinones impart their inhibitory effect by perturbing the correct positioning of tRNAs on the ribosome [Wilson 2008]
Application in Deinococcus radiodurans: medicine (antibiotic target) [Polacek 2005]
Names used in Deinococcus radiodurans: PT [Polacek 2005]; ribosomal peptidyl transferase [Polacek 2005]

Protein in Enterococcus faecium: studied in [Lecoq 2013, Triboulet 2015]
Natural substrates and products in Enterococcus faecium: peptidyl-tRNA1 + aminoacyl-tRNA2 -> tRNA1 + peptidyl(aminoacyl-tRNA2) (the enzyme forms L-Lys3->D-iAsn-L-Lys3 cross-links following cleavage of the L-Lys3-D-Ala4 peptide bond of the donor stem tetrapeptide) [Lecoq 2013]; peptidyl-tRNA1 + aminoacyl-tRNA2 -> tRNA1 + peptidyl(aminoacyl-tRNA2) (the enzyme is highly specific for acyl donors containing a stem tetrapeptide ending in L-Lys3-D-Ala4 and for acyl acceptors containing a D-iAsn substituted L-Lys3 at the third position of the stem peptide) [Triboulet 2015]
Metals and ions in Enterococcus faecium: Zn2+ (contains zinc) [Lecoq 2013]
Inhibitors (-) in Enterococcus faecium: ertapenem [Lecoq 2013, Triboulet 2015]
Variants in Enterococcus faecium: K372A (the mutant shows 7% of wild type activity) [Triboulet 2015]; K372A/R437A (the mutant shows 2% of wild type activity) [Triboulet 2015]; R437A (the mutant shows 26% of wild type activity) [Triboulet 2015]; W425A (the mutant shows 0.04% of wild type activity) [Triboulet 2015]
Cloning in Enterococcus faecium: expressed in Escherichia coli BL21(DE3) cells [Lecoq 2013, Triboulet 2015]
Purification in Enterococcus faecium: metal affinity column chromatography and gel filtration [Lecoq 2013]
Names used in Enterococcus faecium: L,D-transpeptidase [Lecoq 2013, Triboulet 2015]; LDT [Lecoq 2013]; Ldtfm [Triboulet 2015]

Protein in Rattus norvegicus: studied in [Thompson 1974]
Substrates and products in Rattus norvegicus: acetylphenylalanyl-tRNA + puromycin -> acetylphenylalanyl-puromycin + tRNA [Thompson 1974]; AcPhe-tRNA + puromycin -> tRNA + AcPhe-puromycin [Thompson 1974]
Metals and ions in Rattus norvegicus: Mg2+ [Thompson 1974]
Activators (+) in Rattus norvegicus: methanol (about 30-40% concentration) [Thompson 1974]; poly-U (with acetylphenylalanyl-tRNA as donor only) [Thompson 1974]
Inhibitors (-) in Rattus norvegicus: 40S subunits of ribosomes (inhibition proportional to the 40S-subunit-concentration) [Thompson 1974]
KM in Rattus norvegicus: 0.000058 mM for acetylphenylalanyl-tRNA [Thompson 1974]
Localisation in Rattus norvegicus: ribosome (60S subunit) [Thompson 1974]
Source tissue in Rattus norvegicus: liver [Thompson 1974]
pH optimum in Rattus norvegicus: 7.5-8.25 [Thompson 1974]
Temperature optimum in Rattus norvegicus: 20 °C (enzyme assay) [Thompson 1974]
Temperature range in Rattus norvegicus: 15-30 °C [Thompson 1974]

Protein in Thermus aquaticus: studied in [Erlacher 2005, Chirkova 2010]
Substrates and products in Thermus aquaticus: AcPhe-tRNA + pCpCp-puromycin -> tRNA + AcPhe-pCpCp-puromycin [Erlacher 2005]; the peptidyltransferase center is the catalytic heart of the ribosome and its inner core is composed of five universally conserved 23S rRNA residues [Chirkova 2010]
Localisation in Thermus aquaticus: ribosome [Chirkova 2010]
Variants in Thermus aquaticus: mutations at base A2451 lead to strongly decreased enzyme activity [Erlacher 2005]
Names used in Thermus aquaticus: peptidyl transferase [Erlacher 2005]; PTC (peptidyltransferase center) [Chirkova 2010]

Protein in Escherichia coli MRE 600: MRE-600 [Spirin 1976, Streltsov 1979, Chladek 1982]
Natural substrates and products in Escherichia coli MRE 600: peptidyl-tRNA1 + alpha-aminoacyl-tRNA2 -> tRNA1 + peptidyl-amino-tRNA2 [Spirin 1976]
Substrates and products in Escherichia coli MRE 600: in the presence of elongation factor EF-G with GTP the poly-U-directed translation is much more resistant to inhibitors of the peptidyl-transferase [Spirin 1976]; phenylalanyl-tRNA + puromycin -> tRNA + phenylalanyl-puromycin (poly-U-directed translation system) [Spirin 1976]; CACCA-AcLeu + puromycin -> CACCA + AcLeu-puromycin [Streltsov 1979]; AcPhe-tRNA + puromycin -> tRNA + AcPhe-puromycin (AcPhe-tRNA-polyU-70S ribosome complex) [Chladek 1982]

Protein in Pseudomonas aeruginosa: strains 18sH Con- and 18s SAI- [Curtis 1978]
Inhibitors (-) in Pseudomonas aeruginosa: ampicillin (strain 18sH Con-, 60 microg/ml, 50 percent inhibition; strain 18s SAI-, 3 microg/ml, 50 percent inhibition) [Curtis 1978]; benzyl penicillin (strain 18sH Con-, 450 microg/ml, 50 percent inhibition; strain 18s SAI-, 0.3 microg/ml, 50 percent inhibition) [Curtis 1978]; carbenicillin (strain 18sH Con-, 50 microg/ml, 50 percent inhibition; strain 18s SAI-, 0.2 microg/ml, 50 percent inhibition) [Curtis 1978]; cephaloridine (strain 18sH Con-, 200 microg/ml, 50 percent inhibition; strain 18s SAI-, 0.1 microg/ml, 50 percent inhibition) [Curtis 1978]
Names used in Pseudomonas aeruginosa: peptidoglycan transpeptidase [Curtis 1978]

Protein in Neurospora crassa: studied in [Ramu 2011]
Inhibitors (-) in Neurospora crassa: arginine attenuator peptide (the wild type arginine attenuator peptide (AAP) inhibits peptidyl transferase center (PTC) function. AAP containing the D12N mutation, which eliminates Arg-induced ribosome stalling, also eliminates Arg's effect on PTC function) [Ramu 2011]; L-arginine [Ramu 2011]; the peptidyl transferase center is not inhibited by D-arginine [Ramu 2011]
Localisation in Neurospora crassa: ribosome [Ramu 2011]
Names used in Neurospora crassa: PTC (peptidyl transferase center) [Ramu 2011]

Protein in Geobacillus stearothermophilus: studied in [Thompson 2001]
Substrates and products in Geobacillus stearothermophilus: N-AcMet-tRNA + puromycin -> tRNA + N-AcMet-puromycin [Thompson 2001]
Inhibitors (-) in Geobacillus stearothermophilus: chloramphenicol (weak peptide bond formation inhibition only by ribosomes with A2451C, A2451U or A2451G, peptide bond formation inhibition by ribosomes with G2447A is essentially unimpaired) [Thompson 2001]
Localisation in Geobacillus stearothermophilus: ribosome (50S subunit, wild type ribosomes, ribosomes with site-directed mutated residues: A2451, G2447) [Thompson 2001]
Temperature optimum in Geobacillus stearothermophilus: 45 °C (enzyme assay) [Thompson 2001]

Protein in Mycobacterium tuberculosis CDC 1551: ldtB (O53223) [Boeth 2013, Silva 2014]; MT0501 (P9WKV2) [Brammer Basta 2015]
Natural substrates and products in Mycobacterium tuberculosis CDC 1551: peptidyl-tRNA1 + aminoacyl-tRNA2 -> tRNA1 + peptidyl(aminoacyl-tRNA2) [Boeth 2013, Brammer Basta 2015, Silva 2014]
Substrates and products in Mycobacterium tuberculosis CDC 1551: the enzyme shows hydrolytic activity with nitrocefin (Km of 0.097 mM, kcat of 0.013 s-1, and kcat/Km of 145 1/sec*mM, at pH 10.0) [Brammer Basta 2015]; peptidyl-tRNA1 + aminoacyl-tRNA2 -> tRNA1 + peptidyl(aminoacyl-tRNA2) [Silva 2014]

Protein in Escherichia coli IW312: studied in [Maracci 2015]
Natural substrates and products in Escherichia coli IW312: peptidyl-tRNA1 + aminoacyl-tRNA2 -> tRNA1 + peptidyl(aminoacyl-tRNA2) [Maracci 2015]
Substrates and products in Escherichia coli IW312: AcPhe-tRNA + puromycin -> tRNA + AcPhe-puromycin [Maracci 2015]

Protein in Mycobacterium tuberculosis H37Rv: studied in [Sanders 2014, Tam 2019]
Natural substrates and products in Mycobacterium tuberculosis H37Rv: peptidyl-tRNA1 + aminoacyl-tRNA2 -> tRNA1 + peptidyl(aminoacyl-tRNA2) [Sanders 2014, Tam 2019]

Protein in Mycolicibacterium smegmatis mc(2)155 / ATCC 700084: studied in [Sanders 2014]
Natural substrates and products in Mycolicibacterium smegmatis mc(2)155 / ATCC 700084: peptidyl-tRNA1 + aminoacyl-tRNA2 -> tRNA1 + peptidyl(aminoacyl-tRNA2) [Sanders 2014]

Protein in Mycobacterium tuberculosis ATCC 27294: studied in [Tam 2019]
Natural substrates and products in Mycobacterium tuberculosis ATCC 27294: peptidyl-tRNA1 + aminoacyl-tRNA2 -> tRNA1 + peptidyl(aminoacyl-tRNA2) [Tam 2019]

Protein in Mycolicibacterium smegmatis ATCC 700084 / Mycolicibacterium smegmatis mc(2)155: i.e. Mycobacterium smegmatis [Tam 2019]
Natural substrates and products in Mycolicibacterium smegmatis ATCC 700084 / Mycolicibacterium smegmatis mc(2)155: peptidyl-tRNA1 + aminoacyl-tRNA2 -> tRNA1 + peptidyl(aminoacyl-tRNA2) [Tam 2019]

Protein in Mycolicibacterium smegmatis SZ558: studied in [Long 2010]

References:
[Thompson 1974] Thompson, H.A.; Moldave, K. Characterization of the peptidyltransferase reaction catalyzed by rat liver 60S ribosomal subunits (1974), Biochemistry, 13, 1348-1353.
[Spirin 1976] Spirin, A.S.; Asatryan, L.S. The effect of ribosomal peptidyl-transferase inhibitors is antagonized by elongation factor G with GTP (1976), FEBS Lett., 70, 101-104.
[Streltsov 1979] Streltsov, S.; Kosenjuk, A.; Kukhanova, M.; Krayevsky, A.; Gottikh, B. Kinetic constants for model substrates of peptidyltransferase donor site of Escherichia coli ribosomes (1979), FEBS Lett., 104, 279-283.
[Chladek 1982] Chladek, S.; Bhuta, P. Inhibition of the peptidyltransferase acceptor site by 2(3)-O-cycloleucyl- and alpha-aminoisobutyryl derivatives of cytidylyl-(3-5)adenosine (1982), Biochim. Biophys. Acta, 696, 212-217.
[Thompson 2001] Thompson, J.; Kim, D.F.; O'Connor, M.; Lieberman, K.R.; Bayfield, M.A.; Gregory, S.T.; Green, R.; Noller, H.F.; Dahlberg, A.E. Analysis of mutations at residues A2451 and G2447 of 23S rRNA in the peptidyltransferase active site of the 50S ribosomal subunit (2001), Proc. Natl. Acad. Sci. USA, 98, 9002-9007.
[Dresios 2001] Dresios, J.; Panopoulos, P.; Frantziou, C.P.; Synetos, D. Yeast Ribosomal Protein Deletion Mutants Possess Altered Peptidyltransferase Activity and Different Sensitivity to Cycloheximide (2001), Biochemistry, 40, 8101-8108.
[Dresios 2003] Dresios, J.; Panopoulos, P.; Suzuki, K.; Synetos, D. A dispensable yeast ribosomal protein optimizes peptidyltransferase activity and affects translocation (2003), J. Biol. Chem., 278, 3314-3322.
[Curtis 1978] Curtis, N.A.; Brown, C.; Boxall, M.; Boulton, M.G. Modified peptidoglycan transpeptidase activity in a carbenicillin-resistant mutant of Pseudomonas aeruginosa 18s (1978), Antimicrob. Agents Chemother., 14, 246-251.
[Polacek 2005] Polacek, N.; Mankin, A.S. The ribosomal peptidyl transferase center: structure, function, evolution, inhibition (2005), Crit. Rev. Biochem. Mol. Biol., 40, 285-311.
[Erlacher 2005] Erlacher, M.D.; Lang, K.; Shankaran, N.; Wotzel, B.; Huettenhofer, A.; Micura, R.; Mankin, A.S.; Polacek, N. Chemical engineering of the peptidyl transferase center reveals an important role of the 2-hydroxyl group of A2451 (2005), Nucleic Acids Res., 33, 1618-1627.
[Rakauskaite 2008] Rakauskaite, R.; Dinman, J.D. rRNA mutants in the yeast peptidyltransferase center reveal allosteric information networks and mechanisms of drug resistance (2008), Nucleic Acids Res., 36, 1497-1507.
[Wilson 2008] Wilson, D.N.; Schluenzen, F.; Harms, J.M.; Starosta, A.L.; Connell, S.R.; Fucini, P. The oxazolidinone antibiotics perturb the ribosomal peptidyl-transferase center and effect tRNA positioning (2008), Proc. Natl. Acad. Sci. USA, 105, 13339-13344.
[Long 2010] Long, K.S.; Munck, C.; Andersen, T.M.; Schaub, M.A.; Hobbie, S.N.; Boettger, E.C.; Vester, B. Mutations in 23S rRNA at the peptidyl transferase center and their relationship to linezolid binding and cross-resistance (2010), Antimicrob. Agents Chemother., 54, 4705-4713.
[Ramu 2011] Ramu, H.; Vazquez-Laslop, N.; Klepacki, D.; Dai, Q.; Piccirilli, J.; Micura, R.; Mankin, A.S. Nascent peptide in the ribosome exit tunnel affects functional properties of the A-site of the peptidyl transferase center (2011), Mol. Cell, 41, 321-330.
[Chirkova 2010] Chirkova, A.; Erlacher, M.D.; Clementi, N.; Zywicki, M.; Aigner, M.; Polacek, N. The role of the universally conserved A2450-C2063 base pair in the ribosomal peptidyl transferase center (2010), Nucleic Acids Res., 38, 4844-4855.
[Rakauskaite 2011] Rakauskaite, R.; Dinman, J.D. Mutations of highly conserved bases in the peptidyltransferase center induce compensatory rearrangements in yeast ribosomes (2011), RNA, 17, 855-864.
[Lecoq 2013] Lecoq, L.; Dubee, V.; Triboulet, S.; Bougault, C.; Hugonnet, J.E.; Arthur, M.; Simorre, J.P. Structure of Enterococcus faecium L,D-transpeptidase acylated by ertapenem provides insight into the inactivation mechanism (2013), ACS Chem. Biol., 8, 1140-1146.
[Boeth 2013] Boeth, D.; Steiner, E.M.; Stadler, D.; Lindqvist, Y.; Schnell, R.; Schneider, G. Structure of LdtMt2, an L,D-transpeptidase from Mycobacterium tuberculosis (2013), Acta Crystallogr. Sect. D, 69, 432-441.
[Brammer Basta 2015] Brammer Basta, L.A.; Ghosh, A.; Pan, Y.; Jakoncic, J.; Lloyd, E.P.; Townsend, C.A.; Lamichhane, G.; Bianchet, M.A. Loss of a functionally and structurally distinct LD-transpeptidase, LdtMt5, compromises cell wall integrity in Mycobacterium tuberculosis (2015), J. Biol. Chem., 290, 25670-25685.
[Silva 2014] Silva, J.R.; Roitberg, A.E.; Alves, C.N. Catalytic mechanism of L,D-transpeptidase 2 from Mycobacterium tuberculosis described by a computational approach: insights for the design of new antibiotics drugs (2014), J. Chem. Inf. Model., 54, 2402-2410.
[Sanders 2014] Sanders, A.N.; Wright, L.F.; Pavelka, M.S. Genetic characterization of mycobacterial L,D-transpeptidases (2014), Microbiology, 160, 1795-1806.
[Triboulet 2015] Triboulet, S.; Bougault, C.M.; Laguri, C.; Hugonnet, J.E.; Arthur, M.; Simorre, J.P. Acyl acceptor recognition by Enterococcus faecium L,D-transpeptidase Ldtfm (2015), Mol. Microbiol., 98, 90-100.
[Maracci 2015] Maracci, C.; Wohlgemuth, I.; Rodnina, M.V. Activities of the peptidyl transferase center of ribosomes lacking protein L27 (2015), RNA, 21, 2047-2052.
[Tam 2019] Tam, B.; Sherf, D.; Cohen, S.; Eisdorfer, S.A.; Perez, M.; Soffer, A.; Vilenchik, D.; Akabayov, S.R.; Wagner, G.; Akabayov, B. Discovery of small-molecule inhibitors targeting the ribosomal peptidyl transferase center (PTC) of M. tuberculosis (2019), Chem. Sci., 10, 8764-8767 .